Pathway: agmatine biosynthesis
Organism: Shewanella loihica (strain ATCC BAA-1088 / PV-4)

Class: Amine and polyamine biosynthesis

Sub-pathway: agmatine from L-arginine
Step 1 of 1: Biosynthetic arginine decarboxylase, gene speA (Shew_1619), UniProt A3QDD8, EC 4.1.1.19
  L-arginine + H(+) = agmatine + CO2 [RHEA:17641]
  Cofactors: Mg(2+), pyridoxal 5'-phosphate
  Evidence for the pathway: by sequence model
